# chorionic gonadotropin, beta polypeptide
KEGG ortholog K10045
Symbol: CGB

Functional classification
  KEGG Orthology (KO) > Brite Hierarchies > Protein families: signaling and cellular processes > Cytokines and neuropeptides
  Cytokines and neuropeptides > Neuropeptides > Neuropeptides (GPCR binding)

Genes in model organisms
  Homo sapiens (human): CGB3, CGB1, CGB2, CGB5, CGB7, CGB8
